aromatic  glucosinolate activation (MetaCyc pathway; reactions matched in BKMS-react)

1. glucotropaeolin + H2O = phenyl-N-(sulfonatooxy)methanimidothioate + D-glucopyranose + H+
   enzyme: thioglucosidase (EC 3.2.1.147) [Arabidopsis thaliana TGG4, TGG5, TGG6, TGG2, TGG1, TGG3]
   note: natural substrates
   ids: MetaCyc RXN-12024
2. phenyl-N-(sulfonatooxy)methanimidothioate = phenylacetonitrile + sulfate + sulfur(0)
   enzyme:  (EC 4.8.1.e)
   note: natural substrates
   ids: MetaCyc RXN-12025
3. phenyl-N-(sulfonatooxy)methanimidothioate = benzylthiocyanate + sulfate
   enzyme:  (EC 4.8.1.g)
   note: natural substrates
   ids: MetaCyc RXN-12026
4. phenyl-N-(sulfonatooxy)methanimidothioate = benzylisothiocyanate + sulfate
   enzyme: no enzyme assigned
   note: natural substrates
   ids: MetaCyc RXN-12027
Gene names in square brackets are Swiss-Prot proteins with that EC number.